Pathway description of protein acetylation
Concise Review: The Regulatory Mechanism of Lysine Acetylation in Mesenchymal Stem Cell Differentiation. Hong Yang, et al. Stem Cells Int. 2020;2020:7618506. PMC7204305, F1

Pathway description of protein acetylation. Protein acetylation is involved in the regulation of chromatin structure and transcriptional activity. Acetylation complexes (such as CBP/p300 and PCAF) or deacetyl complexes (such as Sin3, NuRD, NcoR, and SMRT) are recruited to DNA-binding transcription factors (TFs) in response to signaling pathways. HATs induced histone hyperacetylation, which was associated with transcriptional activation, whereas HDACs induced histone deacetylation, which was associated with transcriptional repression. Many transcriptional coactivators have intrinsic acetylase activity, and transcriptional copressurization factors are associated with deacetylase activity. Histone acetylation stimulates transcription by remodeling advanced chromatin structures, attenuating histone-DNA interactions and providing binding sites for transcriptional activation complexes with proteins with containing brominated domains.
